enabled by becn1 Drer
GO-CAM causal activity model. Organism: Danio rerio.

Activities:
1. activity of becn1 [mutant phenotype: PMID 32102330]
   is causally upstream of or within step 2 (positive regulation of endopeptidase activity) [mutant phenotype: PMID 32102330]
2. positive regulation of endopeptidase activity
3. activity of becn1 [mutant phenotype: PMID 32102330]
   is causally upstream of or within glycolytic process [mutant phenotype: PMID 32102330]

Gene products: becn1